EC 3.1.3.83: D-glycero-alpha-D-manno-heptose 1,7-bisphosphate 7-phosphatase (BRENDA)
MetaCyc pathways: GDP-D-glycero-alpha-D-manno-heptose biosynthesis

Wang, L.; Huang, H.; Nguyen, H.H.; Allen, K.N.; Mariano, P.S.; Dunaway-Mariano, D. Divergence of biochemical function in the HAD superfamily: D-glycero-D-manno-heptose-1,7-bisphosphate phosphatase (GmhB) (2010), Biochemistry, 49, 1072-1081.
Organisms: Bacteroides thetaiotaomicron
Protein: gmhB (Q8AAI7)
Natural substrates and products: D-glycero-alpha-D-manno-heptose 1,7-bisphosphate + H2O -> D-glycero-alpha-D-manno-heptose 1-phosphate + phosphate (the likely function of the D-glycero-D-mannoheptose 1alpha-GDP pathway of Bacteroides thetaiotaomicron is to generate activated D-glycero-D-manno-heptose units for incorporation into the extracellular capsular polysaccharide)
Substrates and products: D-glycero-alpha-D-manno-heptose 1,7-bisphosphate + H2O -> D-glycero-alpha-D-manno-heptose 1-phosphate + phosphate (kcat/Km for the alpha-anomer is 6fold higher than for the alpha-anomer); D-glycero-beta-D-manno-heptose 1,7-bisphosphate + H2O -> D-glycero-beta-D-manno-heptose 1-phosphate + phosphate (kcat/Km for the alpha-anomer is 6fold higher than for the alpha-anomer)
KM: 0.033 mM for D-glycero-alpha-D-manno-heptose 1,7-bisphosphate (pH 7.5, 25°C); 0.086 mM for D-glycero-beta-D-manno-heptose 1,7-bisphosphate (pH 7.5, 25°C)
kcat: 13 s-1 for D-glycero-beta-D-manno-heptose 1,7-bisphosphate (pH 7.5, 25°C); 29 s-1 for D-glycero-alpha-D-manno-heptose 1,7-bisphosphate (pH 7.5, 25°C)
kcat/KM: 151.1 mM-1 s-1 for D-glycero-beta-D-manno-heptose 1,7-bisphosphate (pH 7.5, 25°C); 879 mM-1 s-1 for D-glycero-alpha-D-manno-heptose 1,7-bisphosphate (pH 7.5, 25°C)

Valvano, M.A.; Messner, P.; Kosma, P. Novel pathways for biosynthesis of nucleotide-activated glycero-manno-heptose precursors of bacterial glycoproteins and cell surface polysaccharides (2002), Microbiology, 148, 1979-1989.
Organisms: Aneurinibacillus thermoaerophilus
Protein: gmhB (Q9AGY5)
Natural substrates and products: D-glycero-alpha-D-manno-heptose 1,7-bisphosphate + H2O -> D-glycero-alpha-D-manno-heptose 1-phosphate + phosphate
Names used: D-heptose-1,7-bisphosphate phosphatase